The Amphiphilic Dendritic Dipeptide Helical Pore-forming (AKKP) Family (TC 1.D.121)

Transporter Classification Database family. Class 1: Channels/Pores; subclass 1.D: Non-Ribosomally Synthesized Channels.

The Amphiphilic Dendritic Dipeptide Helical Pore-forming (AKKP) Family Percec et al. 2004 described a library of amphiphilic dendritic dipeptides (ADD) that self-assemble in solution and in bulk through a complex recognition process into helical pores. They found that the molecular recognition and self-assembly process was sufficiently robust to tolerate a range of modifications to the amphiphilic structure, while proton transport measurements establish that the pores are functional.